Regulon: GguR regulon
Organism: Pseudomonas mendocina ymp
Source: RegPrecise 3
Regulator type: Transcription factor
Size: 17 genes in 5 operons
Method: comparative genomics reconstruction; positions are relative to the first gene's start codon
Biological process: Glucuronate utilization; Glucarate utilization; Galacturonate utilization; Galactarate utilization
Regulator family: GntR/Others
Regulator locus tag: Pmen_3305
Regulog: GguR - Pseudomonadaceae

Regulated operons:
Operon kdgD-gudD-garP-garD-serA
  Sites: ATGTTGTCGTATGACCT at -275 (score 5.1); TTGTTGTACGATAACGT at -76 (score 4.7)
  kdgD (Pmen_1215): 5-dehydro-4-deoxyglucarate dehydratase (EC 4.2.1.41)
  gudD (Pmen_1216): Glucarate dehydratase (EC 4.2.1.40)
  garP (Pmen_1217): D-galactarate permease
  garD (Pmen_1218): D-galactarate dehydratase (EC 4.2.1.42)
  serA (Pmen_1219): D-3-phosphoglycerate dehydrogenase (EC 1.1.1.95)
Operon udh-uxuL-uxuP-uxuQ-uxuM-PF00892
  Sites: ACGTTGTCATACAACTT at -316 (score 4.8); AAGTCATACGACAACGT at -60 (score 5)
  udh (Pmen_3299): Uronate dehydrogenase (EC 1.1.1.203)
  uxuL (Pmen_3300): Predicted glucuronolactone/galactarolactone lactonase
  uxuP (Pmen_3301): Predicted glucuronate /galacturonate TRAP-type transporter, periplasmic component
  uxuQ (Pmen_3302): Predicted glucuronate /galacturonate TRAP-type transporter, small permease component
  uxuM (Pmen_3303): Predicted glucuronate /galacturonate TRAP-type transporter, large permease component
  PF00892 (Pmen_3304): Drug/metabolite transporter
Operon gguR
  Site: GTGTCATCGTACAACTG at -63 (score 4.8)
  gguR (Pmen_3305): Predicted D-glucarate or D-galactorate utilization regulator, GntR family
Operon gudD2-tctC-tctB-tctA
  Sites: ACGTTATCGTACAACAA at -450 (score 4.7); AGGTCATACGACAACAT at -251 (score 5.1)
  gudD2 (Pmen_1214): Glucarate dehydratase (EC 4.2.1.40)
  tctC (Pmen_1213): Tripartite tricarboxylate transporter family receptor, putative transporter for uronates
  tctB (Pmen_1212): Tripartite tricarboxylate transporter family small permease component, putative transporter for uronates
  tctA (Pmen_1211): Tripartite tricarboxylate transporter family large permease component, putative transporter for uronates
Operon aldE
  Site: CAGTTGTACGATGACAC at -54 (score 4.8)
  aldE (Pmen_3306): Aldose 1-epimerase (EC 5.1.3.3)
